ACSS2: pathway-derived functional interactions
Reactome functional interaction network. Organism: Homo sapiens.

ACSS2 is acted on by [activation] SIRT1.
ACSS2 is acted on by [catalysis] SIRT3.
ACSS2 is acted on by [expression control] CTCF, EP300, SP1, SPI1, SREBF1, SREBF2.